SynGO synapse annotation of Elmo1
GO-CAM causal activity model. Organism: Mus musculus.
Rationale: Figure 4: Time-lapse fluorescence micrographs of ELMO1-TagRFP-transfected dissociated hippocampal neurons of wildtype and KIF21B knockout mice at DIV 21 before (0') and after (20') chemical LTD induction with NMDA. Imaging data shows ELMO1 at dendritic spines and translocating to the dendritic shaft upon stimulus.. Experimental description: Mice were used throughout the study. "SUPPLEMENTAL EXPERIMENTAL PROCEDURES Mice A Kif21b-knockout mouse line was established by homologous recombination of C57BL/6-derived RENKA ES cells based on a previously described protocol (Mishina and Sakimura, 2007)." construct: "For the ELMO1-TagRFP and ELMO1-ECFP expression vectors, the mouse ELMO1-GFP vector kindly provided by Dr. Kodi S. Ravichandran (University of Virginia) and Dr. Huaye Zhang (Rutgers University) was subcloned with pTagRFP-N and pECFP-N1 (Clontech), respectively. For the KIF21B-EGFP expression vectors, mouse Kif21b cDNA was cloned from a sequence-verified individual ORF clone ID: 100062617 (DNAFORM) and ligated with pEGFP-N1 (Clontech)."
Gene products: Elmo1

Annotated activities:
1. activity of Elmo1 [cell-based assay, confocal microscopy, over expression analysis: PMID 29949770]
   occurs in: postsynapse (part of glutamatergic synapse (part of hippocampal formation)) [PMID 29949770]